Pathway figure: Proteomic screen reveals Fbw7 as a modulator of the NFKB pathway
Paper: Proteomic screen reveals Fbw7 as a modulator of the NF-κB pathway. Azadeh Arabi, et al. Nat Commun. 2012 Jul 31;3:976. PMC4354031, F7
Possible Homo sapiens genes, matched automatically to the figure's text: GSK3B, RELB, FBXW7

Caption: In response to specific stimuli p100 is processed to p52 through NIK-mediated phosphorylation. Increase in p100 levels as a result of Fbw7 inactivation leads to elevated p52 production, alterations in p52/NF-κB complex formation and activity on stimulation. In the absence of stimuli, p100 binds to and inhibits various NF-κB complexes. Consequently, Fbw7-mediated regulation of p100 levels controls downstream transcriptional targets of both the canonical (RelA:p50) and the non-canonical (RelB:p52) NF-κB pathways.
